Organism: Finegoldia magna (strain ATCC 29328 / DSM 20472 / WAL 2508) (Peptostreptococcus magnus)

Sub-pathway: AMP from ADP
Step 1 of 1: Adenylate kinase, gene adk (FMG_0176), UniProt B0RZT0, EC 2.7.4.3
  AMP + ATP = 2 ADP [RHEA:12973]
  Location: Cytoplasm
  Evidence for the pathway: by sequence model

Sub-pathway: AMP from adenine
Step 1 of 1: Adenine phosphoribosyltransferase, gene apt (FMG_0397), UniProt B0S0M3, EC 2.4.2.7
  AMP + diphosphate = 5-phospho-alpha-D-ribose 1-diphosphate + adenine [RHEA:16609]
  Location: Cytoplasm
  Function: Catalyzes a salvage reaction resulting in the formation of AMP, that is energically less costly than de novo synthesis.
  Evidence for the pathway: by sequence model

Pathway: AMP biosynthesis via salvage pathway (purine metabolism) in Finegoldia magna (strain ATCC 29328 / DSM 20472 / WAL 2508) (Peptostreptococcus magnus).
